Sumo2 (MGI:MGI:2158813)
GO-CAM causal activity model. Organism: Mus musculus.

Annotated activities:
- Sumo2 has SUMO transferase activity [direct assay: PMID 18644859]
- Sumo2 acts causally upstream of or within protein sumoylation [direct assay: PMID 18644859]
- Sumo2 acts causally upstream of or within positive regulation of transcription by RNA polymerase II (input Nppa) [genetic interaction: PMID 21931855]